VCE-003
organism not stated, Comparative Toxicogenomics Database, MeSH C581223

VCE-003 binds to protein:
- PPARG (PMID 22971837)
